Fatty acid beta-oxidation: steps and enzymes across species

Class: Lipid metabolism. Curated in 166 organisms.

Members:
- 3-ketoacyl-CoA thiolase (EC 2.3.1.16), 189 proteins: an acyl-CoA + acetyl-CoA = a 3-oxoacyl-CoA + CoA
- Fatty acid oxidation complex subunit alpha (EC 4.2.1.17, 5.1.2.3, 5.3.3.8, 1.1.1.35), 119 proteins: a (3S)-3-hydroxyacyl-CoA + NAD(+) = a 3-oxoacyl-CoA + NADH + H(+); a (3S)-3-hydroxyacyl-CoA = a (2E)-enoyl-CoA + H2O; a 4-saturated-(3S)-3-hydroxyacyl-CoA = a (3E)-enoyl-CoA + H2O; (3S)-3-hydroxybutanoyl-CoA = (3R)-3-hydroxybutanoyl-CoA; a (3Z)-enoyl-CoA = a 4-saturated (2E)-enoyl-CoA; a (3E)-enoyl-CoA = a 4-saturated (2E)-enoyl-CoA
- Fatty acid oxidation complex subunit alpha (EC 4.2.1.17, 5.1.2.3, 1.1.1.35), 78 proteins: a (3S)-3-hydroxyacyl-CoA = a (2E)-enoyl-CoA + H2O; a 4-saturated-(3S)-3-hydroxyacyl-CoA = a (3E)-enoyl-CoA + H2O; a (3S)-3-hydroxyacyl-CoA + NAD(+) = a 3-oxoacyl-CoA + NADH + H(+); (3S)-3-hydroxybutanoyl-CoA = (3R)-3-hydroxybutanoyl-CoA
- Carnitine O-palmitoyltransferase 2, mitochondrial (EC 2.3.1.21), 8 proteins: (R)-carnitine + hexadecanoyl-CoA = O-hexadecanoyl-(R)-carnitine + CoA; octanoyl-CoA + (R)-carnitine = O-octanoyl-(R)-carnitine + CoA; decanoyl-CoA + (R)-carnitine = O-decanoyl-(R)-carnitine + CoA; dodecanoyl-CoA + (R)-carnitine = O-dodecanoyl-R-carnitine + CoA; tetradecanoyl-CoA + (R)-carnitine = O-tetradecanoyl-(R)-carnitine + CoA; (R)-carnitine + octadecanoyl-CoA = O-octadecanoyl-(R)-carnitine + CoA; eicosanoyl-CoA + (R)-carnitine = O-eicosanoyl-(R)-carnitine + CoA; (9Z)-tetradecenoyl-CoA + (R)-carnitine = O-(9Z)-tetradecenoyl-(R)-carnitine + CoA; (5Z)-tetradecenoyl-CoA + (R)-carnitine = O-(5Z)-tetradecenoyl-(R)-carnitine + CoA; (R)-carnitine + (9Z)-octadecenoyl-CoA = O-(9Z)-octadecenoyl-(R)-carnitine + CoA; 4,8-dimethylnonanoyl-CoA + (R)-carnitine = O-4,8-dimethylnonanoyl-(R)-carnitine + CoA
- Long-chain-fatty-acid--CoA ligase (EC 6.2.1.3), 8 proteins: a long-chain fatty acid + ATP + CoA = a long-chain fatty acyl-CoA + AMP + diphosphate
- Acetyl-CoA acetyltransferase, mitochondrial (EC 2.3.1.9), 7 proteins: 2 acetyl-CoA = acetoacetyl-CoA + CoA; propanoyl-CoA + acetyl-CoA = 2-methyl-3-oxobutanoyl-CoA + CoA
- Trifunctional enzyme subunit beta, mitochondrial (EC 2.3.1.16), 6 proteins: an acyl-CoA + acetyl-CoA = a 3-oxoacyl-CoA + CoA; a long-chain fatty acyl-CoA + acetyl-CoA = a long-chain 3-oxo-fatty acyl-CoA + CoA; a medium-chain fatty acyl-CoA + acetyl-CoA = a medium-chain 3-oxoacyl-CoA + CoA; octadecanoyl-CoA + acetyl-CoA = 3-oxoeicosanoyl-CoA + CoA; hexadecanoyl-CoA + acetyl-CoA = 3-oxooctadecanoyl-CoA + CoA; tetradecanoyl-CoA + acetyl-CoA = 3-oxohexadecanoyl-CoA + CoA; dodecanoyl-CoA + acetyl-CoA = 3-oxotetradecanoyl-CoA + CoA; decanoyl-CoA + acetyl-CoA = 3-oxododecanoyl-CoA + CoA; octanoyl-CoA + acetyl-CoA = 3-oxodecanoyl-CoA + CoA; hexanoyl-CoA + acetyl-CoA = 3-oxooctanoyl-CoA + CoA; butanoyl-CoA + acetyl-CoA = 3-oxohexanoyl-CoA + CoA; 3-oxo-(11Z)-eicosenoyl-CoA + CoA = (9Z)-octadecenoyl-CoA + acetyl-CoA; 3-oxo-(9Z-octadecenoyl)-CoA + CoA = (7Z)-hexadecenoyl-CoA + acetyl-CoA; 3-oxo-(7Z-hexadecenoyl)-CoA + CoA = (5Z)-tetradecenoyl-CoA + acetyl-CoA; 3-oxo-(5Z-tetradecenoyl)-CoA + CoA = (3Z)-dodecenoyl-CoA + acetyl-CoA; 3-oxo-(11Z)-octadecenoyl-CoA + CoA = (9Z)-hexadecenoyl-CoA + acetyl-CoA; 3-oxo-(9Z-hexadecenoyl)-CoA + CoA = (7Z)-tetradecenoyl-CoA + acetyl-CoA; 3-oxo-(7Z)-tetradecenoyl-CoA + CoA = (5Z)-dodecenoyl-CoA + acetyl-CoA; 3-oxo-(5Z)-dodecenoyl-CoA + CoA = (3Z)-decenoyl-CoA + acetyl-CoA; 3-oxo-(6Z)-hexadecenoyl-CoA + CoA = (4Z)-tetradecenoyl-CoA + acetyl-CoA; 3-oxo-(6Z)-octadecenoyl-CoA + CoA = (4Z)-hexadecenoyl-CoA + acetyl-CoA; 3-oxo-(9Z)-eicosenoyl-CoA + CoA = (7Z)-octadecenoyl-CoA + acetyl-CoA; 3-oxo-(7Z)-octadecenoyl-CoA + CoA = (5Z)-hexadecenoyl-CoA + acetyl-CoA; 3-oxo-(5Z)-hexadecenoyl-CoA + CoA = (3Z)-tetradecenoyl-CoA + acetyl-CoA; 3-oxo-(9Z,12Z)-octadecadienoyl-CoA + CoA = (7Z,10Z)-hexadecadienoyl-CoA + acetyl-CoA; 3-oxo-(7Z,10Z)-hexadecadienoyl-CoA + CoA = (5Z,8Z)-tetradecadienoyl-CoA + acetyl-CoA; 3-oxo-(8Z)-tetradecenoyl-CoA + CoA = (6Z)-dodecenoyl-CoA + acetyl-CoA; 3-oxo-(6Z)-dodecenoyl-CoA + CoA = (4Z)-decenoyl-CoA(4-) + acetyl-CoA; 3-oxo-(9Z,12Z,15Z)-octadecatrienoyl-CoA + CoA = (7Z,10Z,13Z)-hexadecatrienoyl-CoA + acetyl-CoA; 3-oxo-(7Z,10Z,13Z)-hexadecatrienoyl-CoA + CoA = (5Z,8Z,11Z)-tetradecatrienoyl-CoA + acetyl-CoA; 3-oxo-(8Z,11Z)-tetradecadienoyl-CoA + CoA = (6Z,9Z)-dodecadienoyl-CoA + acetyl-CoA; 3-oxo-(6Z,9Z)-dodecadienoyl-CoA + CoA = (4Z,7Z)-decadienoyl-CoA + acetyl-CoA; 3-oxo-(7Z)-decenoyl-CoA + CoA = (5Z)-octenoyl-CoA + acetyl-CoA; 3-oxo-(6Z,9Z,12Z)-octadecatrienoyl-CoA + CoA = (4Z,7Z,10Z)-hexadecatrienoyl-CoA + acetyl-CoA; 3-oxo-(6Z,9Z,12Z,15Z)-octadecatetraenoyl-CoA + CoA = (4Z,7Z,10Z,13Z)-hexadecatetraenoyl-CoA + acetyl-CoA
- Peroxisomal bifunctional enzyme (EC 4.2.1.17, 5.3.3.8, 1.1.1.35), 6 proteins: a (3S)-3-hydroxyacyl-CoA = a (2E)-enoyl-CoA + H2O; a 4-saturated-(3S)-3-hydroxyacyl-CoA = a (3E)-enoyl-CoA + H2O; a (3Z)-enoyl-CoA = a 4-saturated (2E)-enoyl-CoA; a (3E)-enoyl-CoA = a 4-saturated (2E)-enoyl-CoA; a (3S)-3-hydroxyacyl-CoA + NAD(+) = a 3-oxoacyl-CoA + NADH + H(+); (2S,3S)-3-hydroxy-2-methylbutanoyl-CoA = (2E)-2-methylbut-2-enoyl-CoA + H2O; (3S)-hydroxyhexadecanoyl-CoA + NAD(+) = 3-oxohexadecanoyl-CoA + NADH + H(+); (3S)-hydroxyhexadecanoyl-CoA = (2E)-hexadecenoyl-CoA + H2O; (2E)-hexadecenedioyl-CoA + H2O = (3S)-hydroxyhexadecanedioyl-CoA; (3S)-hydroxyhexadecanedioyl-CoA + NAD(+) = 3-oxohexadecanedioyl-CoA + NADH + H(+); (3E,5Z)-tetradecadienoyl-CoA = (2E,5Z)-tetradecadienoyl-CoA; (3E,5Z)-octadienoyl-CoA = (2E,5Z)-octadienoyl-CoA; (3S)-hydroxydecanoyl-CoA + NAD(+) = 3-oxodecanoyl-CoA + NADH + H(+); (3E)-decenoyl-CoA = (2E)-decenoyl-CoA; (3Z)-hexenoyl-CoA = (2E)-hexenoyl-CoA; (3E)-hexenoyl-CoA = (2E)-hexenoyl-CoA; (3S)-hydroxydecanoyl-CoA = (2E)-decenoyl-CoA + H2O; (3S)-hydroxyhexanoyl-CoA = (2E)-hexenoyl-CoA + H2O
- Acyl-CoA dehydrogenase family member 11 (EC 1.3.8.8), 5 proteins: a long-chain 2,3-saturated fatty acyl-CoA + oxidized [electron-transfer flavoprotein] + H(+) = a long-chain (2E)-enoyl-CoA + reduced [electron-transfer flavoprotein]
- 3-ketoacyl-CoA thiolase, mitochondrial (EC 2.3.1.16, 2.3.1.9, 3.1.2.-, 3.1.2.1, 3.1.2.2), 5 proteins: an acyl-CoA + acetyl-CoA = a 3-oxoacyl-CoA + CoA; 2 acetyl-CoA = acetoacetyl-CoA + CoA; acetyl-CoA + H2O = acetate + CoA + H(+); propanoyl-CoA + H2O = propanoate + CoA + H(+); butanoyl-CoA + H2O = butanoate + CoA + H(+); hexanoyl-CoA + H2O = hexanoate + CoA + H(+); octanoyl-CoA + H2O = octanoate + CoA + H(+); decanoyl-CoA + H2O = decanoate + CoA + H(+); dodecanoyl-CoA + H2O = dodecanoate + CoA + H(+); tetradecanoyl-CoA + H2O = tetradecanoate + CoA + H(+); hexadecanoyl-CoA + H2O = hexadecanoate + CoA + H(+)
- Carnitine O-palmitoyltransferase 1, muscle isoform (EC 2.3.1.21), 5 proteins: (R)-carnitine + hexadecanoyl-CoA = O-hexadecanoyl-(R)-carnitine + CoA
- Enoyl-CoA hydratase, mitochondrial (EC 4.2.1.17, 5.3.3.8), 5 proteins: a (3S)-3-hydroxyacyl-CoA = a (2E)-enoyl-CoA + H2O; a (3E)-enoyl-CoA = a 4-saturated (2E)-enoyl-CoA; (3E)-hexenoyl-CoA = (2E)-hexenoyl-CoA; (3S)-3-hydroxybutanoyl-CoA = (2E)-butenoyl-CoA + H2O; 3-hydroxyisovaleryl-CoA = 3-methylbut-2-enoyl-CoA + H2O; 3-hydroxypropanoyl-CoA = acryloyl-CoA + H2O; 3-hydroxybutanoyl-CoA = (2E)-butenoyl-CoA + H2O; 2-methylpropenoyl-CoA + H2O = (S)-3-hydroxyisobutanoyl-CoA; (3S)-hydroxyhexanoyl-CoA = (2E)-hexenoyl-CoA + H2O; (3S)-hydroxydecanoyl-CoA = (2E)-decenoyl-CoA + H2O
- Acyl-coenzyme A dehydrogenase (EC 1.3.8.7, 1.3.8.8), 5 proteins: a medium-chain 2,3-saturated fatty acyl-CoA + oxidized [electron-transfer flavoprotein] + H(+) = a medium-chain (2E)-enoyl-CoA + reduced [electron-transfer flavoprotein]; a long-chain 2,3-saturated fatty acyl-CoA + oxidized [electron-transfer flavoprotein] + H(+) = a long-chain (2E)-enoyl-CoA + reduced [electron-transfer flavoprotein]
- Carnitine O-palmitoyltransferase 1, liver isoform (EC 2.3.1.21, 2.3.1.-), 4 proteins: (R)-carnitine + hexadecanoyl-CoA = O-hexadecanoyl-(R)-carnitine + CoA; succinyl-CoA + L-lysyl-[protein] = N(6)-succinyl-L-lysyl-[protein] + CoA + H(+)
- Peroxisomal carnitine O-octanoyltransferase (EC 2.3.1.137), 4 proteins: octanoyl-CoA + (R)-carnitine = O-octanoyl-(R)-carnitine + CoA; 4,8-dimethylnonanoyl-CoA + (R)-carnitine = O-4,8-dimethylnonanoyl-(R)-carnitine + CoA
- Hydroxyacyl-coenzyme A dehydrogenase, mitochondrial (EC 1.1.1.35), 4 proteins: a (3S)-3-hydroxyacyl-CoA + NAD(+) = a 3-oxoacyl-CoA + NADH + H(+); (3S)-3-hydroxybutanoyl-CoA + NAD(+) = acetoacetyl-CoA + NADH + H(+); (3S)-hydroxydecanoyl-CoA + NAD(+) = 3-oxodecanoyl-CoA + NADH + H(+); (3S)-hydroxyhexadecanoyl-CoA + NAD(+) = 3-oxohexadecanoyl-CoA + NADH + H(+)
- Trifunctional enzyme subunit alpha, mitochondrial (EC 2.3.1.-, 4.2.1.17, 1.1.1.211), 4 proteins: a (3S)-3-hydroxyacyl-CoA = a (2E)-enoyl-CoA + H2O; a long-chain (3S)-3-hydroxy fatty acyl-CoA + NAD(+) = a long-chain 3-oxo-fatty acyl-CoA + NADH + H(+); 1'-[1,2-diacyl-sn-glycero-3-phospho],3'-[1-acyl-sn-glycero-3-phospho]-glycerol + an acyl-CoA = a cardiolipin + CoA; (3S)-hydroxyeicosanoyl-CoA = (2E)-eicosenoyl-CoA + H2O; (3S)-hydroxyoctadecanoyl-CoA = (2E)-octadecenoyl-CoA + H2O; (3S)-hydroxyhexadecanoyl-CoA = (2E)-hexadecenoyl-CoA + H2O; (3S)-hydroxytetradecanoyl-CoA = (2E)-tetradecenoyl-CoA + H2O; (3S)-3-hydroxydodecanoyl-CoA = (2E)-dodecenoyl-CoA + H2O; (3S)-hydroxydecanoyl-CoA = (2E)-decenoyl-CoA + H2O; (3S)-hydroxyoctanoyl-CoA = (2E)-octenoyl-CoA + H2O; (3S)-hydroxyhexanoyl-CoA = (2E)-hexenoyl-CoA + H2O; (2E,11Z)-eicosadienoyl-CoA + H2O = (3S)-hydroxy-(11Z)-eicosenoyl-CoA; (2E,9Z)-octadecadienoyl-CoA + H2O = (3S)-hydroxy-(9Z-octadecenoyl)-CoA; (2E,7Z)-hexadecadienoyl-CoA + H2O = (3S)-hydroxy-(7Z-hexadecenoyl)-CoA; (2E,5Z)-tetradecadienoyl-CoA + H2O = (3S)-hydroxy-(5Z-tetradecenoyl)-CoA; (2E,11Z)-octadecadienoyl-CoA + H2O = (3S)-hydroxy-(11Z)-octadecenoyl-CoA; (2E,9Z)-hexadecadienoyl-CoA + H2O = (3S)-hydroxy-(9Z-hexadecenoyl)-CoA; (2E,7Z)-tetradecadienoyl-CoA + H2O = (3S)-hydroxy-(7Z)-tetradecenoyl-CoA; (2E,5Z)-dodecadienoyl-CoA + H2O = (3S)-hydroxy-(5Z)-dodecenoyl-CoA; (2E,6Z)-hexadecadienoyl-CoA + H2O = (3S)-hydroxy-(6Z)-hexadecenoyl-CoA; (2E,6Z)-octadecadienoyl-CoA + H2O = (3S)-hydroxy-(6Z)-octadecenoyl-CoA; (2E,9Z)-eicosadienoyl-CoA + H2O = (3S)-hydroxy-(9Z)-eicosenoyl-CoA; (2E,7Z)-octadecadienoyl-CoA + H2O = (3S)-hydroxy-(7Z)-octadecenoyl-CoA; (2E,5Z)-hexadecadienoyl-CoA + H2O = (3S)-hydroxy-(5Z)-hexadecenoyl-CoA; (3S)-hydroxy-(9Z,12Z)-octadecadienoyl-CoA = (2E,9Z,12Z)-octadecatrienoyl-CoA + H2O; (3S)-hydroxy-(7Z,10Z)-hexadecadienoyl-CoA = (2E,7Z,10Z)-hexadecatrienoyl-CoA + H2O; (2E,8Z)-tetradecadienoyl-CoA + H2O = (3S)-hydroxy-(8Z)-tetradecenoyl-CoA; (2E,6Z)-dodecadienoyl-CoA + H2O = (3S)-hydroxy-(6Z)-dodecenoyl-CoA; (2E,9Z,12Z,15Z)-octadecatetraenoyl-CoA + H2O = (3S)-hydroxy-(9Z,12Z,15Z)-octadecatrienoyl-CoA; (2E,7Z,10Z,13Z)-hexadecatetraenoyl-CoA + H2O = (3S)-hydroxy-(7Z,10Z,13Z)-hexadecatrienoyl-CoA; (2E,8Z,11Z)-tetradecatrienoyl-CoA + H2O = (3S)-hydroxy-(8Z,11Z)-tetradecadienoyl-CoA; (2E,6Z,9Z)-dodecatrienoyl-CoA + H2O = (3S)-hydroxy-(6Z,9Z)-dodecadienoyl-CoA; (2E,7Z)-decadienoyl-CoA + H2O = (3S)-hydroxy-(7Z)-decenoyl-CoA; (2E,6Z,9Z,12Z)-octadecatetraenoyl-CoA + H2O = (3S)-hydroxy-(6Z,9Z,12Z)-octadecatrienoyl-CoA; (2E,6Z,9Z,12Z,15Z)-octadecapentaenoyl-CoA + H2O = (3S)-hydroxy-(6Z,9Z,12Z,15Z)-octadecatetraenoyl-CoA; (3S)-hydroxyeicosanoyl-CoA + NAD(+) = 3-oxoeicosanoyl-CoA + NADH + H(+); (3S)-hydroxyoctadecanoyl-CoA + NAD(+) = 3-oxooctadecanoyl-CoA + NADH + H(+); (3S)-hydroxyhexadecanoyl-CoA + NAD(+) = 3-oxohexadecanoyl-CoA + NADH + H(+); (3S)-hydroxytetradecanoyl-CoA + NAD(+) = 3-oxotetradecanoyl-CoA + NADH + H(+); (3S)-3-hydroxydodecanoyl-CoA + NAD(+) = 3-oxododecanoyl-CoA + NADH + H(+); (3S)-hydroxydecanoyl-CoA + NAD(+) = 3-oxodecanoyl-CoA + NADH + H(+); (3S)-hydroxyoctanoyl-CoA + NAD(+) = 3-oxooctanoyl-CoA + NADH + H(+); (3S)-hydroxyhexanoyl-CoA + NAD(+) = 3-oxohexanoyl-CoA + NADH + H(+); (3S)-hydroxy-(11Z)-eicosenoyl-CoA + NAD(+) = 3-oxo-(11Z)-eicosenoyl-CoA + NADH + H(+); (3S)-hydroxy-(9Z-octadecenoyl)-CoA + NAD(+) = 3-oxo-(9Z-octadecenoyl)-CoA + NADH + H(+); (3S)-hydroxy-(7Z-hexadecenoyl)-CoA + NAD(+) = 3-oxo-(7Z-hexadecenoyl)-CoA + NADH + H(+); (3S)-hydroxy-(5Z-tetradecenoyl)-CoA + NAD(+) = 3-oxo-(5Z-tetradecenoyl)-CoA + NADH + H(+); (3S)-hydroxy-(11Z)-octadecenoyl-CoA + NAD(+) = 3-oxo-(11Z)-octadecenoyl-CoA + NADH + H(+); (3S)-hydroxy-(9Z-hexadecenoyl)-CoA + NAD(+) = 3-oxo-(9Z-hexadecenoyl)-CoA + NADH + H(+); (3S)-hydroxy-(7Z)-tetradecenoyl-CoA + NAD(+) = 3-oxo-(7Z)-tetradecenoyl-CoA + NADH + H(+); (3S)-hydroxy-(5Z)-dodecenoyl-CoA + NAD(+) = 3-oxo-(5Z)-dodecenoyl-CoA + NADH + H(+); (3S)-hydroxy-(6Z)-hexadecenoyl-CoA + NAD(+) = 3-oxo-(6Z)-hexadecenoyl-CoA + NADH + H(+); (3S)-hydroxy-(6Z)-octadecenoyl-CoA + NAD(+) = 3-oxo-(6Z)-octadecenoyl-CoA + NADH + H(+); (3S)-hydroxy-(9Z)-eicosenoyl-CoA + NAD(+) = 3-oxo-(9Z)-eicosenoyl-CoA + NADH + H(+); (3S)-hydroxy-(7Z)-octadecenoyl-CoA + NAD(+) = 3-oxo-(7Z)-octadecenoyl-CoA + NADH + H(+); (3S)-hydroxy-(5Z)-hexadecenoyl-CoA + NAD(+) = 3-oxo-(5Z)-hexadecenoyl-CoA + NADH + H(+); (3S)-hydroxy-(9Z,12Z)-octadecadienoyl-CoA + NAD(+) = 3-oxo-(9Z,12Z)-octadecadienoyl-CoA + NADH + H(+); (3S)-hydroxy-(7Z,10Z)-hexadecadienoyl-CoA + NAD(+) = 3-oxo-(7Z,10Z)-hexadecadienoyl-CoA + NADH + H(+); (3S)-hydroxy-(8Z)-tetradecenoyl-CoA + NAD(+) = 3-oxo-(8Z)-tetradecenoyl-CoA + NADH + H(+); (3S)-hydroxy-(6Z)-dodecenoyl-CoA + NAD(+) = 3-oxo-(6Z)-dodecenoyl-CoA + NADH + H(+); (3S)-hydroxy-(9Z,12Z,15Z)-octadecatrienoyl-CoA + NAD(+) = 3-oxo-(9Z,12Z,15Z)-octadecatrienoyl-CoA + NADH + H(+); (3S)-hydroxy-(7Z,10Z,13Z)-hexadecatrienoyl-CoA + NAD(+) = 3-oxo-(7Z,10Z,13Z)-hexadecatrienoyl-CoA + NADH + H(+); (3S)-hydroxy-(8Z,11Z)-tetradecadienoyl-CoA + NAD(+) = 3-oxo-(8Z,11Z)-tetradecadienoyl-CoA + NADH + H(+); (3S)-hydroxy-(6Z,9Z)-dodecadienoyl-CoA + NAD(+) = 3-oxo-(6Z,9Z)-dodecadienoyl-CoA + NADH + H(+); (3S)-hydroxy-(7Z)-decenoyl-CoA + NAD(+) = 3-oxo-(7Z)-decenoyl-CoA + NADH + H(+); (3S)-hydroxy-(6Z,9Z,12Z)-octadecatrienoyl-CoA + NAD(+) = 3-oxo-(6Z,9Z,12Z)-octadecatrienoyl-CoA + NADH + H(+); (3S)-hydroxy-(6Z,9Z,12Z,15Z)-octadecatetraenoyl-CoA + NAD(+) = 3-oxo-(6Z,9Z,12Z,15Z)-octadecatetraenoyl-CoA + NADH + H(+); 1'-[1,2-di-(9Z,12Z-octadecadienoyl)-sn-glycero-3-phospho]-3'-[1-(9Z,12Z-octadecadienoyl)-sn-glycero-3-phospho]-glycerol + hexadecanoyl-CoA = 1'-[1,2-di-(9Z,12Z-octadecadienoyl)-sn-glycero-3-phospho]-3'-[1-(9Z,12Z-octadecadienoyl)-2-hexadecanoyl-sn-glycero-3-phospho]-glycerol + CoA; 1'-[1,2-di-(9Z,12Z-octadecadienoyl)-sn-glycero-3-phospho]-3'-[1-(9Z,12Z-octadecadienoyl)-sn-glycero-3-phospho]-glycerol + (9Z)-octadecenoyl-CoA = 1'-[1,2-di-(9Z,12Z-octadecadienoyl)-sn-glycero-3-phospho]-3'-[1-(9Z,12Z-octadecadienoyl)-2-(9Z-octadecenoyl)-sn-glycero-3-phospho]-glycerol + CoA; 1'-[1,2-di-(9Z,12Z-octadecadienoyl)-sn-glycero-3-phospho]-3'-[1-(9Z,12Z-octadecadienoyl)-sn-glycero-3-phospho]-glycerol + (9Z,12Z)-octadecadienoyl-CoA = 1',3'-bis-[1,2-di-(9Z,12Z-octadecadienoyl)-sn-glycero-3-phospho]-glycerol + CoA
- 3-hydroxyacyl-CoA dehydrogenase type-2 (EC 1.1.1.35, 1.1.1.62, 1.1.1.239, 1.1.1.178, 1.1.1.53, 1.1.1.159), 4 proteins: a (3S)-3-hydroxyacyl-CoA + NAD(+) = a 3-oxoacyl-CoA + NADH + H(+); (2S,3S)-3-hydroxy-2-methylbutanoyl-CoA + NAD(+) = 2-methyl-3-oxobutanoyl-CoA + NADH + H(+); testosterone + NAD(+) = androst-4-ene-3,17-dione + NADH + H(+); 5alpha-androstane-3alpha,17beta-diol + NAD(+) = 17beta-hydroxy-5alpha-androstan-3-one + NADH + H(+); 17beta-estradiol + NAD(+) = estrone + NADH + H(+); cholate + NAD(+) = 3alpha,12alpha-dihydroxy-7-oxo-5beta-cholanate + NADH + H(+); (3S)-3-hydroxybutanoyl-CoA + NAD(+) = acetoacetyl-CoA + NADH + H(+); (3S)-hydroxyoctanoyl-CoA + NAD(+) = 3-oxooctanoyl-CoA + NADH + H(+); (3S)-hydroxyhexadecanoyl-CoA + NAD(+) = 3-oxohexadecanoyl-CoA + NADH + H(+); 17beta-hydroxy-5alpha-androstan-3-one + NAD(+) = 5alpha-androstan-3,17-dione + NADH + H(+); 5alpha-pregnan-20beta-ol-3-one + NAD(+) = 5alpha-pregnane-3,20-dione + NADH + H(+); 3alpha-hydroxy-5alpha-pregnan-20-one + NAD(+) = 5alpha-pregnane-3,20-dione + NADH + H(+); cortisone + NAD(+) = 17alpha-hydroxypregn-4-en-3,11,20-trione-21-al + NADH + H(+); 11-dehydrocorticosterone + NAD(+) = pregn-4-ene-3,11,20,21-tetraone + NADH + H(+); cortisol + NAD(+) = 11beta,17alpha-dihydroxypregn-4-ene-3,20,21-trione + NADH + H(+); chenodeoxycholate + NAD(+) = 7-oxolithocholate + NADH + H(+); ursodeoxycholate + NAD(+) = 7-oxolithocholate + NADH + H(+); 3beta,7beta-dihydroxy-5beta-cholan-24-oate + NAD(+) = 3beta-hydroxy-7-oxo-5beta-cholan-24-oate + NADH + H(+)
- Delta(3,5)-Delta(2,4)-dienoyl-CoA isomerase, mitochondrial (EC 5.3.3.21), 4 proteins: a (3E,5Z)-dienoyl-CoA = a (2E,4E)-(5,6-saturated)-dienoyl-CoA; (3E,5Z)-octadienoyl-CoA = (2E,4E)-octadienoyl-CoA; (3E,5Z,8Z,11Z,14Z)-eicosapentaenoyl-CoA = (2E,4E,8Z,11Z,14Z)-eicosapentaenoyl-CoA; (2E,4E)-tetradecadienoyl-CoA = (3E,5Z)-tetradecadienoyl-CoA; (3E,5Z,8Z)-tetradecatrienoyl-CoA = (2E,4E,8Z)-tetradecatrienoyl-CoA; (3E,5Z,8Z,11Z)-tetradecatetraenoyl-CoA = (2E,4E,8Z,11Z)-tetradecatetraenoyl-CoA
- Peroxisomal hydratase-dehydrogenase-epimerase (EC 4.2.1.119, 1.1.1.n12), 3 proteins: a (3R)-3-hydroxyacyl-CoA = a (2E)-enoyl-CoA + H2O; a (3R)-3-hydroxyacyl-CoA + NAD(+) = a 3-oxoacyl-CoA + NADH + H(+)
- Peroxisomal multifunctional enzyme type 2 (EC 1.1.1.n12, 4.2.1.107, 4.2.1.119), 3 proteins: a (3R)-3-hydroxyacyl-CoA = a (2E)-enoyl-CoA + H2O; a (3R)-3-hydroxyacyl-CoA + NAD(+) = a 3-oxoacyl-CoA + NADH + H(+); a very-long-chain (3R)-3-hydroxyacyl-CoA = a very-long-chain (2E)-enoyl-CoA + H2O; (3R)-hydroxytriacontanoyl-CoA = (2E)-triacontenoyl-CoA + H2O; (3R)-hydroxyoctacosanoyl-CoA = (2E)-octacosenoyl-CoA + H2O; (3R)-hydroxyhexacosanoyl-CoA = (2E)-hexacosenoyl-CoA + H2O; (3R)-hydroxytetracosanoyl-CoA = (2E)-tetracosenoyl-CoA + H2O; (2E,17Z)-hexacosadienoyl-CoA + H2O = (3R)-hydroxy-(17Z)-hexacosenoyl-CoA; (3R)-hydroxy-(15Z)-tetracosenoyl-CoA = (2E,15Z)-tetracosadienoyl-CoA + H2O; (2E,6Z,9Z,12Z,15Z,18Z)-tetracosahexaenoyl-CoA + H2O = (3R)-hydroxy-(6Z,9Z,12Z,15Z,18Z)-tetracosapentaenoyl-CoA; (2E,6Z,9Z,12Z,15Z,18Z,21Z)-tetracosaheptaenoyl-CoA + H2O = (3R)-hydroxy-(6Z,9Z,12Z,15Z,18Z,21Z)-tetracosahexaenoyl-CoA; a very-long-chain (3R)-3-hydroxyacyl-CoA + NAD(+) = a very-long-chain 3-oxoacyl-CoA + NADH + H(+); (3R)-hydroxytriacontanoyl-CoA + NAD(+) = 3-oxo-triacontanoyl-CoA + NADH + H(+); (3R)-hydroxyoctacosanoyl-CoA + NAD(+) = 3-oxooctacosanyol-CoA + NADH + H(+); 3-oxohexacosanoyl-CoA + NADH + H(+) = (3R)-hydroxyhexacosanoyl-CoA + NAD(+); (3R)-hydroxytetracosanoyl-CoA + NAD(+) = 3-oxotetracosanoyl-CoA + NADH + H(+); (3R)-hydroxy-(17Z)-hexacosenoyl-CoA + NAD(+) = 3-oxo-(17Z)-hexacosenoyl-CoA + NADH + H(+); (3R)-hydroxy-(15Z)-tetracosenoyl-CoA + NAD(+) = 3-oxo-(15Z)-tetracosenoyl-CoA + NADH + H(+); (3R)-hydroxy-(6Z,9Z,12Z,15Z,18Z)-tetracosapentaenoyl-CoA + NAD(+) = 3-oxo-(6Z,9Z,12Z,15Z,18Z)-tetracosapentaenoyl-CoA + NADH + H(+); (3R)-hydroxy-(6Z,9Z,12Z,15Z,18Z,21Z)-tetracosahexaenoyl-CoA + NAD(+) = 3-oxo-(6Z,9Z,12Z,15Z,18Z,21Z)-tetracosahexaenoyl-CoA + NADH + H(+); a long-chain (3R)-hydroxyacyl-CoA = a long-chain (2E)-enoyl-CoA + H2O; (3R)-hydroxydocosanoyl-CoA = (2E)-docosenoyl-CoA + H2O; (3R)-hydroxyeicosanoyl-CoA = (2E)-eicosenoyl-CoA + H2O; (3R)-hydroxyoctadecanoyl-CoA = (2E)-octadecenoyl-CoA + H2O; (3R)-hydroxyhexadecanoyl-CoA = (2E)-hexadecenoyl-CoA + H2O; (3R)-hydroxytetradecanoyl-CoA = (2E)-tetradecenoyl-CoA + H2O; (3R)-hydroxy-(13Z)-docosenoyl-CoA = (2E,13Z)-docosadienoyl-CoA + H2O; (3R)-hydroxy-(11Z)-eicosenoyl-CoA = (2E,11Z)-eicosadienoyl-CoA + H2O; (2E,9Z)-octadecadienoyl-CoA + H2O = (3R)-hydroxy-(9Z)-octadecenoyl-CoA; (2E,7Z)-hexadecadienoyl-CoA + H2O = (3R)-hydroxy-(7Z)-hexadecenoyl-CoA; (2E,5Z)-tetradecadienoyl-CoA + H2O = (3R)-hydroxy-(5Z)-tetradecenoyl-CoA; (2E,11Z)-docosadienoyl-CoA + H2O = (3R)-hydroxy-(11Z)-docosenoyl-CoA; (2E,9Z)-eicosadienoyl-CoA + H2O = (3R)-hydroxy-(9Z)-eicosenoyl-CoA; (2E,7Z)-octadecadienoyl-CoA + H2O = (3R)-hydroxy-(7Z)-octadecenoyl-CoA; (2E,5Z)-hexadecadienoyl-CoA + H2O = (3R)-hydroxy-(5Z)-hexadecenoyl-CoA; (3R)-hydroxy-(7Z,10Z,13Z,16Z)-docosatetraenoyl-CoA = (2E,7Z,10Z,13Z,16Z)-docosapentaenoyl-CoA + H2O; (3R)-hydroxy-(7Z,10Z,13Z,16Z,19Z)-docosapentaenoyl-CoA = (2E,7Z,10Z,13Z,16Z,19Z)-docosahexaenoyl-CoA + H2O; (3R)-hydroxy-(8Z,11Z,14Z)-eicosatrienoyl-CoA = (2E,8Z,11Z,14Z)-eicosatetraenoyl-CoA + H2O; (3R)-hydroxy-(8Z,11Z,14Z,17Z)-eicosatetraenoyl-CoA = (2E,8Z,11Z,14Z,17Z)-eicosapentaenoyl-CoA + H2O; (2E,6Z,9Z,12Z)-octadecatetraenoyl-CoA + H2O = (3R)-hydroxy-(6Z,9Z,12Z)-octadecatrienoyl-CoA; (2E,6Z,9Z,12Z,15Z)-octadecapentaenoyl-CoA + H2O = 3R-hydroxy-(6Z,9Z,12Z,15Z)-octadecatetraenoyl-CoA; (2E,7Z,10Z)-hexadecatrienoyl-CoA + H2O = (3R)-hydroxy-(7Z,10Z)-hexadecadienoyl-CoA; (2E,7Z,10Z,13Z)-hexadecatetraenoyl-CoA + H2O = (3R)-hydroxy-(7Z,10Z,13Z)-hexadecatrienoyl-CoA; (2E,8Z,11Z)-tetradecatrienoyl-CoA + H2O = (3R)-hydroxy-(8Z,11Z)-tetradecadienoyl-CoA; a long-chain (3R)-hydroxyacyl-CoA + NAD(+) = a long-chain 3-oxo-fatty acyl-CoA + NADH + H(+); (3R)-hydroxydocosanoyl-CoA + NAD(+) = 3-oxodocosanoyl-CoA + NADH + H(+); (3R)-hydroxyeicosanoyl-CoA + NAD(+) = 3-oxoeicosanoyl-CoA + NADH + H(+); (3R)-hydroxyoctadecanoyl-CoA + NAD(+) = 3-oxooctadecanoyl-CoA + NADH + H(+); (3R)-hydroxyhexadecanoyl-CoA + NAD(+) = 3-oxohexadecanoyl-CoA + NADH + H(+); (3R)-hydroxytetradecanoyl-CoA + NAD(+) = 3-oxotetradecanoyl-CoA + NADH + H(+); (3R)-hydroxy-(13Z)-docosenoyl-CoA + NAD(+) = 3-oxo-(13Z)-docosenoyl-CoA + NADH + H(+); (3R)-hydroxy-(11Z)-eicosenoyl-CoA + NAD(+) = 3-oxo-(11Z)-eicosenoyl-CoA + NADH + H(+); (3R)-hydroxy-(9Z)-octadecenoyl-CoA + NAD(+) = 3-oxo-(9Z-octadecenoyl)-CoA + NADH + H(+); (3R)-hydroxy-(7Z)-hexadecenoyl-CoA + NAD(+) = 3-oxo-(7Z-hexadecenoyl)-CoA + NADH + H(+); (3R)-hydroxy-(5Z)-tetradecenoyl-CoA + NAD(+) = 3-oxo-(5Z-tetradecenoyl)-CoA + NADH + H(+); (3R)-hydroxy-(11Z)-docosenoyl-CoA + NAD(+) = 3-oxo-(11Z)-docosenoyl-CoA + NADH + H(+); (3R)-hydroxy-(9Z)-eicosenoyl-CoA + NAD(+) = 3-oxo-(9Z)-eicosenoyl-CoA + NADH + H(+); (3R)-hydroxy-(7Z)-octadecenoyl-CoA + NAD(+) = 3-oxo-(7Z)-octadecenoyl-CoA + NADH + H(+); (3R)-hydroxy-(5Z)-hexadecenoyl-CoA + NAD(+) = 3-oxo-(5Z)-hexadecenoyl-CoA + NADH + H(+); (3R)-hydroxy-(7Z,10Z,13Z,16Z)-docosatetraenoyl-CoA + NAD(+) = (7Z,10Z,13Z,16Z)-3-oxodocosatetraenoyl-CoA + NADH + H(+); (3R)-hydroxy-(7Z,10Z,13Z,16Z,19Z)-docosapentaenoyl-CoA + NAD(+) = 3-oxo-(7Z,10Z,13Z,16Z,19Z)-docosapentaenoyl-CoA + NADH + H(+); (3R)-hydroxy-(8Z,11Z,14Z)-eicosatrienoyl-CoA + NAD(+) = 3-oxo-(8Z,11Z,14Z)-eicosatrienoyl-CoA + NADH + H(+); (3R)-hydroxy-(8Z,11Z,14Z,17Z)-eicosatetraenoyl-CoA + NAD(+) = 3-oxo-(8Z,11Z,14Z,17Z)-eicosatetraenoyl-CoA + NADH + H(+); (3R)-hydroxy-(6Z,9Z,12Z)-octadecatrienoyl-CoA + NAD(+) = 3-oxo-(6Z,9Z,12Z)-octadecatrienoyl-CoA + NADH + H(+); 3R-hydroxy-(6Z,9Z,12Z,15Z)-octadecatetraenoyl-CoA + NAD(+) = 3-oxo-(6Z,9Z,12Z,15Z)-octadecatetraenoyl-CoA + NADH + H(+); (3R)-hydroxy-(7Z,10Z)-hexadecadienoyl-CoA + NAD(+) = 3-oxo-(7Z,10Z)-hexadecadienoyl-CoA + NADH + H(+); (3R)-hydroxy-(7Z,10Z,13Z)-hexadecatrienoyl-CoA + NAD(+) = 3-oxo-(7Z,10Z,13Z)-hexadecatrienoyl-CoA + NADH + H(+); (3R)-hydroxy-(8Z,11Z)-tetradecadienoyl-CoA + NAD(+) = 3-oxo-(8Z,11Z)-tetradecadienoyl-CoA + NADH + H(+); a medium-chain (3R)-hydroxyacyl-CoA = a medium-chain (2E)-enoyl-CoA + H2O; (3R)-3-hydroxydodecanoyl-CoA = (2E)-dodecenoyl-CoA + H2O; (3R)-3-hydroxydecanoyl-CoA = (2E)-decenoyl-CoA + H2O; (2E)-octenoyl-CoA + H2O = (3R)-hydroxyoctanoyl-CoA; a medium-chain (3R)-hydroxyacyl-CoA + NAD(+) = a medium-chain 3-oxoacyl-CoA + NADH + H(+); (3R)-3-hydroxydodecanoyl-CoA + NAD(+) = 3-oxododecanoyl-CoA + NADH + H(+); (3R)-3-hydroxydecanoyl-CoA + NAD(+) = 3-oxodecanoyl-CoA + NADH + H(+); (3R)-hydroxyoctanoyl-CoA + NAD(+) = 3-oxooctanoyl-CoA + NADH + H(+); (2E)-hexadecenedioyl-CoA + H2O = (3R)-hydroxyhexadecanedioyl-CoA; (3R)-hydroxyhexadecanedioyl-CoA + NAD(+) = 3-oxohexadecanedioyl-CoA + NADH + H(+); (24R,25R)-3alpha,7alpha,12alpha,24-tetrahydroxy-5beta-cholestan-26-oyl-CoA = (24E)-3alpha,7alpha,12alpha-trihydroxy-5beta-cholest-24-en-26-oyl-CoA + H2O; (24R,25R)-3alpha,7alpha,12alpha,24-tetrahydroxy-5beta-cholestan-26-oyl-CoA + NAD(+) = 3alpha,7alpha,12alpha-trihydroxy-24-oxo-5beta-cholestan-26-oyl-CoA + NADH + H(+)
- Enoyl-CoA delta isomerase 1, mitochondrial (EC 5.3.3.8), 3 proteins: a (3Z)-enoyl-CoA = a 4-saturated (2E)-enoyl-CoA; a (3E)-enoyl-CoA = a 4-saturated (2E)-enoyl-CoA; (3Z)-octenoyl-CoA = (2E)-octenoyl-CoA; (2E)-tetradecenoyl-CoA = (3Z)-tetradecenoyl-CoA; (3Z)-dodecenoyl-CoA = (2E)-dodecenoyl-CoA; (3Z)-hexenoyl-CoA = (2E)-hexenoyl-CoA; (3Z)-decenoyl-CoA = (2E)-decenoyl-CoA; (3E)-hexadecenoyl-CoA = (2E)-hexadecenoyl-CoA; (3E)-decenoyl-CoA = (2E)-decenoyl-CoA; (3E)-tetradecenoyl-CoA = (2E)-tetradecenoyl-CoA; (3E,5Z)-tetradecadienoyl-CoA = (2E,5Z)-tetradecadienoyl-CoA; (2E,5Z,8Z)-tetradecatrienoyl-CoA = (3E,5Z,8Z)-tetradecatrienoyl-CoA; (3E,8Z)-tetradecadienoyl-CoA = (2E,8Z)-tetradecadienoyl-CoA; (2E,5Z,8Z,11Z)-tetradecatetraenoyl-CoA = (3E,5Z,8Z,11Z)-tetradecatetraenoyl-CoA; (3E,8Z,11Z)-tetradecatrienoyl-CoA = (2E,8Z,11Z)-tetradecatrienoyl-CoA; (3E,7Z)-decadienoyl-CoA = (2E,7Z)-decadienoyl-CoA; (3E,5Z)-octadienoyl-CoA = (2E,5Z)-octadienoyl-CoA; (3E)-octenoyl-CoA = (2E)-octenoyl-CoA; (3E,7Z,10Z)-hexadecatrienoyl-CoA = (2E,7Z,10Z)-hexadecatrienoyl-CoA; (3E,7Z,10Z,13Z)-hexadecatetraenoyl-CoA = (2E,7Z,10Z,13Z)-hexadecatetraenoyl-CoA
- Enoyl-CoA delta isomerase 2 (EC 5.3.3.8), 3 proteins: a (3Z)-enoyl-CoA = a 4-saturated (2E)-enoyl-CoA; (3Z)-octenoyl-CoA = (2E)-octenoyl-CoA; a (3E)-enoyl-CoA = a 4-saturated (2E)-enoyl-CoA; (2E)-tetradecenoyl-CoA = (3Z)-tetradecenoyl-CoA; (3E)-tetradecenoyl-CoA = (2E)-tetradecenoyl-CoA; (3E)-octenoyl-CoA = (2E)-octenoyl-CoA; (3E)-nonenoyl-CoA = (2E)-nonenoyl-CoA; (3E)-hexadecenoyl-CoA = (2E)-hexadecenoyl-CoA; (3Z)-decenoyl-CoA = (2E)-decenoyl-CoA; (3Z)-dodecenoyl-CoA = (2E)-dodecenoyl-CoA; (3E)-decenoyl-CoA = (2E)-decenoyl-CoA
- Delta(3,5)-Delta(2,4)-dienoyl-CoA isomerase (EC 5.3.3.21), 2 proteins: a (3E,5Z)-dienoyl-CoA = a (2E,4E)-(5,6-saturated)-dienoyl-CoA
- Glyoxysomal fatty acid beta-oxidation multifunctional protein MFP-a (EC 4.2.1.17, 5.1.2.3, 5.3.3.8, 1.1.1.35), 2 proteins: a (3S)-3-hydroxyacyl-CoA = a (2E)-enoyl-CoA + H2O; a 4-saturated-(3S)-3-hydroxyacyl-CoA = a (3E)-enoyl-CoA + H2O; a (3Z)-enoyl-CoA = a 4-saturated (2E)-enoyl-CoA; a (3E)-enoyl-CoA = a 4-saturated (2E)-enoyl-CoA; (3S)-3-hydroxybutanoyl-CoA = (3R)-3-hydroxybutanoyl-CoA; a (3S)-3-hydroxyacyl-CoA + NAD(+) = a 3-oxoacyl-CoA + NADH + H(+)
- Probable enoyl-CoA hydratase, mitochondrial (EC 4.2.1.17), 2 proteins: a (3S)-3-hydroxyacyl-CoA = a (2E)-enoyl-CoA + H2O; a 4-saturated-(3S)-3-hydroxyacyl-CoA = a (3E)-enoyl-CoA + H2O; (3S)-3-hydroxybutanoyl-CoA = (2E)-butenoyl-CoA + H2O; 3-hydroxyisovaleryl-CoA = 3-methylbut-2-enoyl-CoA + H2O; 3-hydroxypropanoyl-CoA = acryloyl-CoA + H2O; 3-hydroxybutanoyl-CoA = (2E)-butenoyl-CoA + H2O
- Acyl-CoA dehydrogenase (EC 1.3.99.-), 1 protein: a 2,3-saturated acyl-CoA + A = a 2,3-dehydroacyl-CoA + AH2
- Probable enoyl-CoA hydratase (EC 4.2.1.17), 1 protein: a (3S)-3-hydroxyacyl-CoA = a (2E)-enoyl-CoA + H2O; a 4-saturated-(3S)-3-hydroxyacyl-CoA = a (3E)-enoyl-CoA + H2O
- Probable acyl-CoA dehydrogenase (EC 1.3.99.-), 1 protein: a 2,3-saturated acyl-CoA + A = a 2,3-dehydroacyl-CoA + AH2
- Probable 2,4-dienoyl-CoA reductase [(2E)-enoyl-CoA-producing] (EC 1.3.1.34), 1 protein: a 4,5-saturated-(2E)-enoyl-CoA + NADP(+) = a (2E,4E)-dienoyl-CoA + NADPH + H(+); a (2E,4Z)-dienoyl-CoA + NADPH + H(+) = a 4,5-saturated-(2E)-enoyl-CoA + NADP(+)
- Probable 3-hydroxyacyl-CoA dehydrogenase (EC 1.1.1.35), 1 protein: a (3S)-3-hydroxyacyl-CoA + NAD(+) = a 3-oxoacyl-CoA + NADH + H(+)
- Acyl-CoA dehydrogenase Dda_0189 (EC 1.3.8.8), 1 protein: a long-chain 2,3-saturated fatty acyl-CoA + oxidized [electron-transfer flavoprotein] + H(+) = a long-chain (2E)-enoyl-CoA + reduced [electron-transfer flavoprotein]
- Peroxisomal fatty acid beta-oxidation multifunctional protein AIM1 (EC 4.2.1.17, 5.1.2.3, 5.3.3.8, 1.1.1.35), 1 protein: a (3S)-3-hydroxyacyl-CoA = a (2E)-enoyl-CoA + H2O; a 4-saturated-(3S)-3-hydroxyacyl-CoA = a (3E)-enoyl-CoA + H2O; (3S)-3-hydroxybutanoyl-CoA = (2E)-butenoyl-CoA + H2O; (3S)-hydroxyoctanoyl-CoA = (2E)-octenoyl-CoA + H2O; (3S)-3-hydroxydodecanoyl-CoA = (2E)-dodecenoyl-CoA + H2O; (3S)-hydroxytetradecanoyl-CoA = (2E)-tetradecenoyl-CoA + H2O; (3S)-hydroxyhexanoyl-CoA = (2E)-hexenoyl-CoA + H2O; a (3Z)-enoyl-CoA = a 4-saturated (2E)-enoyl-CoA; a (3E)-enoyl-CoA = a 4-saturated (2E)-enoyl-CoA; (3S)-3-hydroxybutanoyl-CoA = (3R)-3-hydroxybutanoyl-CoA; a (3S)-3-hydroxyacyl-CoA + NAD(+) = a 3-oxoacyl-CoA + NADH + H(+); (3S)-3-hydroxybutanoyl-CoA + NAD(+) = acetoacetyl-CoA + NADH + H(+); (3S)-hydroxyhexanoyl-CoA + NAD(+) = 3-oxohexanoyl-CoA + NADH + H(+); (3S)-hydroxyoctanoyl-CoA + NAD(+) = 3-oxooctanoyl-CoA + NADH + H(+); (3S)-3-hydroxydodecanoyl-CoA + NAD(+) = 3-oxododecanoyl-CoA + NADH + H(+); (3S)-hydroxytetradecanoyl-CoA + NAD(+) = 3-oxotetradecanoyl-CoA + NADH + H(+)
- Probable enoyl-CoA hydratase 2, mitochondrial (EC 4.2.1.17), 1 protein: a (3S)-3-hydroxyacyl-CoA = a (2E)-enoyl-CoA + H2O; a 4-saturated-(3S)-3-hydroxyacyl-CoA = a (3E)-enoyl-CoA + H2O
- Delta(3,5)-Delta(2,4)-dienoyl-CoA isomerase, peroxisomal (EC 5.3.3.21), 1 protein: a (3E,5Z)-dienoyl-CoA = a (2E,4E)-(5,6-saturated)-dienoyl-CoA
- Enoyl-CoA hydratase 2, peroxisomal (EC 4.2.1.119), 1 protein: a (3R)-3-hydroxyacyl-CoA = a (2E)-enoyl-CoA + H2O
- Probable enoyl-CoA hydratase 1, peroxisomal (EC 4.2.1.17), 1 protein: a (3S)-3-hydroxyacyl-CoA = a (2E)-enoyl-CoA + H2O; a 4-saturated-(3S)-3-hydroxyacyl-CoA = a (3E)-enoyl-CoA + H2O
- Enoyl-CoA delta isomerase 1, peroxisomal (EC 5.3.3.8), 1 protein: a (3Z)-enoyl-CoA = a 4-saturated (2E)-enoyl-CoA; a (3E)-enoyl-CoA = a 4-saturated (2E)-enoyl-CoA
- Enoyl-CoA delta isomerase 2, peroxisomal (EC 5.3.3.8), 1 protein: a (3Z)-enoyl-CoA = a 4-saturated (2E)-enoyl-CoA; a (3E)-enoyl-CoA = a 4-saturated (2E)-enoyl-CoA
- Enoyl-CoA delta isomerase 3 (EC 5.3.3.8), 1 protein: a (3Z)-enoyl-CoA = a 4-saturated (2E)-enoyl-CoA; a (3E)-enoyl-CoA = a 4-saturated (2E)-enoyl-CoA
- Peroxisomal fatty acid beta-oxidation multifunctional protein MFP2 (EC 4.2.1.17, 5.1.2.3, 5.3.3.8, 1.1.1.35), 1 protein: a (3S)-3-hydroxyacyl-CoA = a (2E)-enoyl-CoA + H2O; a 4-saturated-(3S)-3-hydroxyacyl-CoA = a (3E)-enoyl-CoA + H2O; (3S)-3-hydroxybutanoyl-CoA = (2E)-butenoyl-CoA + H2O; (3S)-hydroxyoctanoyl-CoA = (2E)-octenoyl-CoA + H2O; (3S)-3-hydroxydodecanoyl-CoA = (2E)-dodecenoyl-CoA + H2O; (3S)-hydroxytetradecanoyl-CoA = (2E)-tetradecenoyl-CoA + H2O; (3S)-hydroxyhexanoyl-CoA = (2E)-hexenoyl-CoA + H2O; a (3Z)-enoyl-CoA = a 4-saturated (2E)-enoyl-CoA; a (3E)-enoyl-CoA = a 4-saturated (2E)-enoyl-CoA; (3S)-3-hydroxybutanoyl-CoA = (3R)-3-hydroxybutanoyl-CoA; a (3S)-3-hydroxyacyl-CoA + NAD(+) = a 3-oxoacyl-CoA + NADH + H(+); (3S)-3-hydroxybutanoyl-CoA + NAD(+) = acetoacetyl-CoA + NADH + H(+); (3S)-hydroxyhexanoyl-CoA + NAD(+) = 3-oxohexanoyl-CoA + NADH + H(+); (3S)-hydroxyoctanoyl-CoA + NAD(+) = 3-oxooctanoyl-CoA + NADH + H(+); (3S)-3-hydroxydodecanoyl-CoA + NAD(+) = 3-oxododecanoyl-CoA + NADH + H(+); (3S)-hydroxytetradecanoyl-CoA + NAD(+) = 3-oxotetradecanoyl-CoA + NADH + H(+)
- Acetyl-CoA acetyltransferase A, mitochondrial (EC 2.3.1.9), 1 protein: 2 acetyl-CoA = acetoacetyl-CoA + CoA; propanoyl-CoA + acetyl-CoA = 2-methyl-3-oxobutanoyl-CoA + CoA
- Acetyl-CoA acetyltransferase B, mitochondrial (EC 2.3.1.9), 1 protein: 2 acetyl-CoA = acetoacetyl-CoA + CoA; propanoyl-CoA + acetyl-CoA = 2-methyl-3-oxobutanoyl-CoA + CoA
- 3,2-trans-enoyl-CoA isomerase (EC 5.3.3.8), 1 protein: a (3Z)-enoyl-CoA = a 4-saturated (2E)-enoyl-CoA; a (3E)-enoyl-CoA = a 4-saturated (2E)-enoyl-CoA
- Peroxisomal multifunctional enzyme type 2 (EC 1.1.1.n12, 4.2.1.119), 1 protein: a (3R)-3-hydroxyacyl-CoA + NAD(+) = a 3-oxoacyl-CoA + NADH + H(+); a (3R)-3-hydroxyacyl-CoA = a (2E)-enoyl-CoA + H2O
- Delta(3,5)-Delta(2,4)-dienoyl-CoA isomerase, mitochondrial (EC 5.3.3.-), 1 protein: (3E,5Z)-octadienoyl-CoA = (2E,4E)-octadienoyl-CoA; (3E,5Z,8Z,11Z,14Z)-eicosapentaenoyl-CoA = (2E,4E,8Z,11Z,14Z)-eicosapentaenoyl-CoA
- Peroxisomal multifunctional enzyme A (EC 1.1.1.35), 1 protein: a (3S)-3-hydroxyacyl-CoA + NAD(+) = a 3-oxoacyl-CoA + NADH + H(+)
- Probable 3-hydroxyacyl-CoA dehydrogenase B0272.3 (EC 1.1.1.35), 1 protein: a (3S)-3-hydroxyacyl-CoA + NAD(+) = a 3-oxoacyl-CoA + NADH + H(+)
- Probable 3-hydroxyacyl-CoA dehydrogenase F54C8.1 (EC 1.1.1.35), 1 protein: a (3S)-3-hydroxyacyl-CoA + NAD(+) = a 3-oxoacyl-CoA + NADH + H(+)
- Probable 3-ketoacyl-CoA thiolase (EC 2.3.1.16), 1 protein: an acyl-CoA + acetyl-CoA = a 3-oxoacyl-CoA + CoA
- 3-ketoacyl-CoA thiolase FadA (EC 2.3.1.16), 1 protein: an acyl-CoA + acetyl-CoA = a 3-oxoacyl-CoA + CoA
- 2,4-dienoyl-CoA reductase [(2E)-enoyl-CoA-producing] (EC 1.3.1.34), 1 protein: a 4,5-saturated-(2E)-enoyl-CoA + NADP(+) = a (2E,4E)-dienoyl-CoA + NADPH + H(+); a (2E,4Z)-dienoyl-CoA + NADPH + H(+) = a 4,5-saturated-(2E)-enoyl-CoA + NADP(+); (2E)-decenoyl-CoA + NADP(+) = (2E,4E)-decadienoyl-CoA + NADPH + H(+); (2E)-decenoyl-CoA + NADP(+) = (2E,4Z)-decadienoyl-CoA + NADPH + H(+)
- 3-ketoacyl-CoA thiolase FadI (EC 2.3.1.16), 1 protein: an acyl-CoA + acetyl-CoA = a 3-oxoacyl-CoA + CoA
- Medium-chain fatty-acid--CoA ligase (EC 6.2.1.-), 1 protein: hexanoate + ATP + CoA = hexanoyl-CoA + AMP + diphosphate; octanoate + ATP + CoA = octanoyl-CoA + AMP + diphosphate; dodecanoate + ATP + CoA = dodecanoyl-CoA + AMP + diphosphate
- Peroxisomal fatty acid beta-oxidation multifunctional protein (EC 4.2.1.17, 5.1.2.3, 5.3.3.8, 1.1.1.35), 1 protein: a (3S)-3-hydroxyacyl-CoA = a (2E)-enoyl-CoA + H2O; a 4-saturated-(3S)-3-hydroxyacyl-CoA = a (3E)-enoyl-CoA + H2O; a (3Z)-enoyl-CoA = a 4-saturated (2E)-enoyl-CoA; a (3E)-enoyl-CoA = a 4-saturated (2E)-enoyl-CoA; (3S)-3-hydroxybutanoyl-CoA = (3R)-3-hydroxybutanoyl-CoA; a (3S)-3-hydroxyacyl-CoA + NAD(+) = a 3-oxoacyl-CoA + NADH + H(+)
